# Ectonucleoside triphosphate diphosphohydrolase 1 (gene ENTPD1, UniProt P49961, HMDBP00084, locus 10q24); also called CD39 antigen, Ecto-ATP diphosphohydrolase 1, Ecto-ATPDase 1, Ecto-ATPase 1, Ecto-apyrase, Lymphoid cell activation antigen, NTPDase 1

Organism: Homo sapiens
EC: 3.6.1.5
Location: Membrane; Multi-pass membrane protein (Potential)
General function: Involved in hydrolase activity
Specific function: In the nervous system, could hydrolyze ATP and other nucleotides to regulate purinergic neurotransmission. Could also be implicated in the prevention of platelet aggregation by hydrolyzing platelet-activating ADP to AMP. Hydrolyzes ATP and ADP equally well.
Domains: GDA1_CD39 (PF01150)

## Reactions
reaction R00086 (experimental data)
reaction R00122 (experimental data)
reaction R00155 (experimental data)
reaction R00159 (experimental data)
reaction R00328 (experimental data)
reaction R00335 (experimental data)
reaction R00514 (experimental data)
reaction R00569 (experimental data)
reaction R00719 (experimental data)
reaction R00961 (experimental data)
reaction R02092 (experimental data)
reaction R02095 (experimental data)

## Associated metabolites
Calcium; Magnesium; Adenosine monophosphate; Cytidine triphosphate; Cytidine monophosphate; Inosinic acid; Inosine triphosphate; Uridine triphosphate; Uridine 5'-monophosphate; Uridine 5'-diphosphate; Adenosine triphosphate; Guanosine diphosphate; 5-Thymidylic acid; Guanosine triphosphate; dTDP; ADP; Thymidine 5'-triphosphate; Guanosine monophosphate; Phosphate; CDP; Thymidine 3',5'-cyclic monophosphate; Water; IDP

## Pathways
Epstein-Barr virus infection (map05169); Purine metabolism (map00230); Pyrimidine metabolism (map00240)

## Gene Ontology
Biological process: cell adhesion; blood coagulation
Cellular component: integral to plasma membrane
Function: hydrolase activity; catalytic activity
Molecular function: hydrolase activity; ATP binding

## References
PMID 19159218, PMID 14702039, PMID 15164054, PMID 7930580, PMID 8996251, PMID 10405171, PMID 8529670, PMID 9846014, PMID 8955160, PMID 8626624, PMID 10636909, PMID 17053785